Text mining of the figure suggests these Homo sapiens genes: CP, BAS, BAD, MTOR

Caption: Potential role of leonurine in cardiovascular disease. Leonurine can treat cardiovascular disease by anti‐atherosclerosis, reducing myocardial infarction and cardioprotective effects. It plays a strong protective role through a wide range of mechanisms. In atherosclerosis, leonurine plays an important role in reducing hypercholesterolemia through antioxidant stress and anti‐inflammation, which is of great significance to the treatment of AS. In myocardial infarction, leonurine activated PI3K/Akt signal pathway, down‐regulated the expression of Bax and Fas, and up‐regulated the expression of Bcl‐2 and Bcl‐xL. At the same time, leonurine promoted myocardial contraction and angiogenesis by up‐regulating mTOR/ERK signal pathway. In addition, leonurine also has cardioprotective effects by reducing calcium overload and anti‐apoptosis effects
Paper: Leonurine, a potential drug for the treatment of cardiovascular system and central nervous system diseases. Lu Huang, et al. Brain Behav. 2021 Feb;11(2):e01995. PMC7882174, F2
Pathway figure: Role of leonurine in cardiovascular disease
